Oscar (MGI:MGI:2179720)
GO-CAM causal activity model. Organism: Mus musculus.

Annotated activities:
- Oscar has collagen receptor activity [PMID 21841309]
- Oscar acts causally upstream of or within Fc-gamma receptor signaling pathway [PMID 21841309]
- Oscar acts causally upstream of or within interleukin-2 production [PMID 15184345]
- Oscar acts causally upstream of or within osteoclast differentiation [PMID 21841309]
- Oscar acts causally upstream of or within positive regulation of bone resorption [PMID 11805147]
- Oscar acts causally upstream of or within multinuclear osteoclast differentiation [PMID 11805147]
- Oscar has protein binding; input Fcer1g [PMID 15184345]
Other statements:
- Oscar (located in cell surface (part of osteoclast)) [PMID 11805147]
- Oscar (located in cell surface) [PMID 15184345]